L-arginine degradation via ADI pathway in Staphylococcus haemolyticus (strain JCSC1435)

Class: Amino-acid degradation

Sub-pathway: carbamoyl phosphate from L-arginine
Step 1 of 2: Arginine deiminase, gene arcA (SH0367), UniProt Q4L9J9, EC 3.5.3.6
  L-arginine + H2O = L-citrulline + NH4(+) [RHEA:19597]
  Location: Cytoplasm
  Evidence for the pathway: by sequence model
